Organism: Homo sapiens (part 2 of 2)

Steps, following the curated links (steps without a link are placed after those that make their inputs), 43 in all:

24. FXa mimetic binds SERPINC1:SERPINC1 activators
Equation: SERPINC1:SERPINC1 activators [plasma membrane] + andexanet alfa (7576) [extracellular region] → FXa mimetic:SERPINC1:SERPINC1 activators [plasma membrane]
Andexanet alfa (PRT4445, marketed as Andexxa®) is a recombinant modified human factor Xa (FXa) designed to mimic the activity of FXa (Lu G et al., 2013). Andexanet alfa competitively binds to FXa inhibitors, preventing their interaction with native FXa (reviewed by Kaatz S et al., 2017). Compared to native FXa, this recombinant FXa variant lacks: (a) the activation peptide of native FX, which is replaced by a hexapeptide RKRRKR linker to enable expression of the mature FXa; (b) a 34-residue fragment in the membrane-binding Gla domain containing 11 Gla residues; and (c) catalytic activity due to a serine-to-alanine (S419A) substitution in the active site of FXa (Lu G et al., 2013). Modifications (b) and (c) result in a catalytically inactive FXa variant that cannot convert prothrombin to thrombin. The absence of the Gla domain prevents andexanet alfa from competing with native FXa for plasma membrane binding and assembly of a membrane-bound prothrombinase complex (Lu G et al., 2013; reviewed by Kaatz S et al., 2017).
Clotting and chromogenic FXa activity assays have demonstrated that andexanet alfa effectively reverses the anticoagulant effects of FXa inhibitors, including direct inhibitors such as rivaroxaban and apixaban, as well as indirect inhibitors like unfractionated heparin (UFH), enoxaparin, and fondaparinux (Lu G et al., 2013; Kalathottukaren MT et al., 2018; Siddiqui F et al., 2020). Direct FXa inhibitors bind andexanet alfa with nanomolar affinities similar to their affinities for native FXa (Lu G et al., 2013; Kalathottukaren MT et al., 2018). Indirect FXa inhibitors, such as unfractionated heparin (UFH), low molecular weight heparins (LMWH), and heparin derivatives, act via binding to antithrombin III (AT), an endogenous anticoagulant encoded by the SERPINC1 gene. Heparin binding induces conformational changes in antithrombin III (SERPINC1), enhancing its ability to inhibit FXa catalytic activity by 1,000-fold (Izaguirre G et al., 2007). Isothermal titration calorimetry (ITC) assays have shown that the relatively weak direct binding of andexanet alfa to enoxaparin is enhanced in the presence of antithrombin III (Kalathottukaren MT et al., 2018). High binding affinity has also been observed for the antithrombin III:fondaparinux complex (Lu G et al., 2013). These findings suggest that andexanet alfa neutralizes the anticoagulant effects of heparin-based drugs by binding to the antithrombin III:heparin complex, supporting its potential therapeutic use (Maneno JN & Ness GL, 2021).
This Reactome event illustrates the binding of andexanet alfa to heparin‑based anticoagulants such as UFH, enoxaparin, and fondaparinux. However, further experimental studies are necessary to evaluate the reversal effects of andexanet alfa on the anticoagulant activity of indirect FXa inhibitors (Siddiqui F et al., 2020; Lewis J et al., 2022). Additional research is also required to assess its effectiveness in treating uncontrolled bleeding caused by heparin therapy in patients (Müther M et al., 2022; Apostel HJCL et al., 2021; Erdoes G et al., 2021).
Where:
  SERPINC1:SERPINC1 activators = complex of SERPINC1 activators, SERPINC1
  SERPINC1 activators = any of dalteparin, danaparoid, enoxaparin, fondaparinux, heparin, tinzaparin
  dalteparin = dalteparin [Guide to Pharmacology:6803]
  danaparoid = danaparoid [Guide to Pharmacology:6804]
  enoxaparin = enoxaparin [Guide to Pharmacology:6811]
  fondaparinux = fondaparinux [Guide to Pharmacology:6819]
  heparin = heparin [Guide to Pharmacology:4214]
  tinzaparin = tinzaparin [Guide to Pharmacology:6846]
  FXa mimetic:SERPINC1:SERPINC1 activators = complex of SERPINC1:SERPINC1 activators, andexanet alfa (7576)
Evidence (PubMed): 35535398, 17875649, 23455714, 35931915, 28979172, 32667214, 33339660, 31914798, 33187852, 30135185

25. Anti-TFPI antibody binds TFPIβ
Equation: GalNAc-S202, T203-TFPIβ [plasma membrane] + anti-TFPI [extracellular region] → TFPIβ:anti-TFPI [plasma membrane]
Concizumab (Alhemo®) and marstacimab (Hympavzi®), humanized monoclonal antibodies, specifically bind to the Kunitz-type protease inhibitor domain 2 (K2) of tissue factor pathway inhibitor (TFPI). This interaction inhibits TFPI-mediated suppression of factor Xa (FXa), a process that requires the K2 domain of TFPI. By preventing this inhibition, concizumab and marstacimab enhance FXa activity, thereby facilitating thrombin generation and promoting coagulation in patients with hemophilia A and B (Hilden et al., 2012; Waters et al., 2017; Eichler et al., 2019; Jewell et al., 2024; reviewed by Peterson, 2012; Pasca, 2022).
TFPI exists in two primary isoforms, TFPIα and TFPIβ, both of which inhibit FXa and FVIIa but differ in localization and cofactor dependence (reviewed by Broze & Girard, 2012). This Reactome event depicts the binding of anti-TFPI antibodies, concizumab or marstacimab, to TFPIβ, a glycosylphosphatidylinositol (GPI)-anchored TFPI isoform, that functions exclusively on the surface of the endothelial cell and does not require cofactors.
Where:
  GalNAc-S202, T203-TFPIβ: with O-(N-acetylamino)galactosyl-L-serine at 202, O-(N-acetylamino)galactosyl-L-threonine at 203
  anti-TFPI = any of Alhemo® (11182), Hympavzi® (13403)
  TFPIβ:anti-TFPI = complex of GalNAc-S202, T203-TFPIβ, anti-TFPI
Evidence (PubMed): 28594458, 22563084, 35465188, 35316941, 30408848, 16246254, 35999026, 31336410, 38815755, 22405586

26. ANO5, ANO6 expose PS, PE on endothelial cells
Equation: APLs [cytoplasmic side of plasma membrane] → APLs [external side of plasma membrane]
Enzyme or catalyst: ANO5:ANO5:Ca2+, ANO6:ANO6:Ca2+ [plasma membrane], phospholipid scramblase activity
Anoctamin-5 (ANO5, also known as TMEM16E) and ANO6 (TMEM16F) function as a Ca2+-induced phospholipid scramblases to promote procoagulant activity of endothelial cells (EC) (Schmaier AA et al., 2023). ANO5 and ANO6 translocate anionic phospholipids such as phosphatidylserine (PS) and phosphatidylethanolamine (PE) from the inner leaflet to the outer leaflet of the plasma membrane (Lee BC et al., 2018; Feng Z et al., 2024). Structural and functional analyses indicate that activation of the scramblase function of TMEM16s is dependent on Ca²⁺-induced conformational rearrangements in the cytosolic and transmembrane domains (Schreiber R et al, 2018; Falzone ME et al., 2019; Le SC & Yang H 2021; reviewed by Feng Z et al., 2024). Exposed PS (and PE) creates a negatively charged membrane surface, promoting recruitment of factor X (FX) and activation of FX by the TF:FVII complex-mediated cleavage at the EC surfaces (Schmaier AA et al., 2023).
ANO6 (TMEM16F), but not ANO5, catalyzes the exposure of PS and PE at the platelet surface facilitating amplification and propagation of coagulation (Suzuki J et al., 2010)
Where:
  APLs = any of PE, PS
  PE = phosphatidylethanolamine zwitterion
  PS = 3-sn-phosphatidyl-L-serine
  ANO5:ANO5:Ca2+, ANO6:ANO6:Ca2+ = any of ANO5:ANO5:Ca2+, ANO6:ANO6:Ca2+
  ANO5:ANO5:Ca2+ = complex of 2 Ca2+, 2 ANO5
  ANO6:ANO6:Ca2+ = complex of 2 Ca2+, 2 ANO6
Evidence (PubMed): 30648972, 29134661, 36951953, 38749289, 21107324, 35138612, 30108217

27. Factor IIa inhibitors (peptide) bind IIa
Equation: Factor IIa inhibitors (peptide) + FIIa → Factor IIa inhibitors (peptide):IIa
Takes place in: extracellular region
In the blood coagulation process, prothrombin is proteolytically cleaved to form thrombin (factor IIa) which in turn, acts as a serine protease that converts soluble fibrinogen into insoluble strands of fibrin. Specifically, thrombin converts factor XI to XIa, factor VIII to VIIIa, factor V to Va, fibrinogen to fibrin, and factor XIII to XIIIa.
Direct thrombin inhibitors (DTIs) represent a new class of promising anticoagulation agents. DTIs are increasingly being used instead of heparin to provide initial, rapid anticoagulation. Unlike heparin, which requires a mediator (antithrombin) to potentiate anticoagulation, DTI peptides can inhibit free and bound thrombin directly. Lepirudin (brand name Refludan) is a recombinant hirudin derived from yeast cells (Weitz et al. 1990). Hirudin is a naturally occurring anticoagulant produced by the salivary glands of medicinal leeches. Bivalirudin (brand name Angiomax, Angiox) is a synthetic analog of hirudin, with a shorter period of binding to thrombin (Gladwell 2002). Desirudin (brand name Iprivask) is another recombinant hirudin derivative that directly inhibits free and fibrin-bound thrombin (Graetz et al. 2011).
Where:
  Factor IIa inhibitors (peptide) = any of bivalirudin (6470), desirudin (6458), lepirudin (6469)
  FIIa = complex of 6 Ca2+, F2(364-622), F2(315-363)
  Factor IIa inhibitors (peptide):IIa = complex of Factor IIa inhibitors (peptide), FIIa
Evidence (PubMed): 11833835, 21932952, 2384594

28. Factor VIIIa dissociates
Equation: factor VIIIa → F8(392-759) + factor VIIIa A1:A3-C1-C2
Takes place in: extracellular region
Factor VIII (FVIII) circulates in plasma as a heterodimer (domain structure A1-A2-B:A3-C1-C2) that requires thrombin cleavage to elicit procoagulant activity (Kaufman RJ et al. 1997). Upon activation by thrombin FVIII is converted to the labile FVIIIa, a heterotrimer of A1, A2 and A3C1C2 subunits, which serves as a cofactor for FIXa (Fay PJ 2006). At physiological concentrations, FVIIIa decays as a result of A2 subunit dissociation, which is weakly associated with the A1:A3-C1-C2 dimer by primarily electrostatic interactions (Fay PJet al. 1991; Fay PJ & Smudzin TM 1992; Parker ET et al 2006). Site-directed mutagenesis, functional and structural studies suggest that multiple residues at the A1-A2 and A2-A3 domain interfaces contribute to non-covalent interactions in stabilizing the protein (Parker ET & Lollar P 2007; Wakabayashi H & Fay PJ 2008, 2013; Wakabayashi H et al. 2008; Monaghan M et al. 2016). Retention of A2 polypeptide is required for normal stability of FVIIIa and dissociation of A2 correlates with FVIIIa inactivation and consequent loss of FXase activity.
Where:
  factor VIIIa = complex of F8(1709-2351), F8(392-759), F8(20-391)
  factor VIIIa A1:A3-C1-C2 = complex of F8(1709-2351), F8(20-391)
Evidence (PubMed): 18650448, 23659383, 9607108, 17676877, 26878264, 16513527, 18299331, 16513639, 1618828, 1902833
Follows, from another pathway: factor VIII:von Willibrand factor multimer -> factor VIIIa + factor VIIIa B A3 acidic polypeptide + von Willibrand factor multimer

29. factor XIa binds PAI-1
Equation: SERPINE1 [extracellular region] + factor XIa:GPIb:GPIX:GPV complex [plasma membrane] → PAI-1:FXIa:GPIb:GPIX:GPV complex [plasma membrane]
Western blotting and mass spectrometry analyses revealed that FXIa forms a complex with endothelial plasminogen activator inhibitor-1 (PAI-1 or SERPINE1), which is either released from activated platelets or present in the extracellular environment of endothelial cells (ECs) and their surrounding matrix (Booth NA et al., 1988; Brogren H et al., 2004, 2011; Puy C et al., 2019). Immunoblotting confirmed that SERPINE1 interacts with FXIa and neutralizes its activity in a purified system (Berrettini M et al., 1989).
Blocking endothelial SERPINE1 increased FXIa-mediated cleavage of a chromogenic substrate and enhanced the ability of FXIa to promote fibrin formation in plasma (Puy C et al., 2019). Western blot and immunofluorescence analyses further demonstrated that FXIa:SERPINE1 complexes are either released into the media or trafficked to early and late endosomes, as well as lysosomes, within human umbilical vein endothelial cells (HUVEC) (Puy C et al., 2019). Additionally, circulating FXIa:SERPINE1 complexes were detected using ELISA in a baboon model of Staphylococcus aureus sepsis (Puy C et al., 2019).
These findings suggest that SERPINE1 forms a complex with FXIa on ECs, inhibiting its activity while promoting the clearance and degradation of FXIa.
Where:
  factor XIa:GPIb:GPIX:GPV complex = complex of GPIb-IX-V, factor XIa
  GPIb-IX-V = complex of 2 GPIb, GP5, 2 GP9
  GPIb = complex of 2 GP1BB, GP1BA
  factor XIa = complex of 2 F11, 2 F11(388-625)
  PAI-1:FXIa:GPIb:GPIX:GPV complex = complex of SERPINE1, factor XIa:GPIb:GPIX:GPV complex
Evidence (PubMed): 22069469, 31242030, 15315974, 3264718, 2787318
Follows, from another pathway: Exocytosis of platelet alpha granule contents; factor XI:platelet glycoprotein (GP) Ib:IX:V complex -> factor XIa:platelet glycoprotein (GP) Ib:IX:V complex (thrombin catalyst); factor XI:platelet glycoprotein (GP) Ib:IX:V complex -> factor XIa:platelet glycoprotein (GP) Ib:IX:V complex (XIIa catalyst)

30. Anti-TFPI antibody binds TFPIα
Equation: TFPIα + anti-TFPI → TFPIα:anti-TFPI
Takes place in: extracellular region
Concizumab (Alhemo®) and marstacimab (Hympavzi®) are humanized monoclonal antibodies that directly bind to the Kunitz-type protease inhibitor domain 2 (K2) of tissue factor pathway inhibitor (TFPI). This interaction inhibits TFPI-mediated suppression of factor Xa (FXa), a process that requires the K2 domain of TFPI. By preventing this inhibition, concizumab and marstacimab enhance FXa activity, thereby facilitating thrombin generation and promoting coagulation in patients with hemophilia A and B (Hilden et al., 2012; Waters et al., 2017; Eichler et al., 2019; Patel-Hett S et al., 2019; Pittman DD et al., 2022; Mahlangu JN et al., 2023; Jewell et al., 2024; reviewed by Peterson, 2012; Pasca, 2022).
TFPI exists in two primary isoforms, TFPIα and TFPIβ, both of which inhibit FXa and FVIIa but differ in localization and cofactor dependence (reviewed by Broze & Girard, 2012). This Reactome event depicts the binding of anti-TFPI antibodies, concizumab or marstacimab, to TFPIα, the soluble plasma isoform of TFPI. TFPIα regulates coagulation on negatively charged surfaces and relies on cofactors such as protein S and factor V-short for efficient activity.
Where:
  TFPIα:anti-TFPI = complex of TFPIα, anti-TFPI
Evidence (PubMed): 28594458, 22201743, 22563084, 35465188, 35316941, 30408848, 35999026, 31336410, 38815755, 22405586

31. FIX binds PROS1
Equation: 11xCbxE-PROS1 [extracellular region] + factor VIIIa:factor IXa [plasma membrane] → FVIIIa:FIXa:PROS1 [plasma membrane]
Protein S (PS or PROS1), a vitamin K dependent anticoagulation factor, binds to and inactivates coagulation factor IXa (FIXa) in vitro and in vivo (Chattopadhyay R et al. 2012; Plautz WE et al. 2018). Disruption of the interaction between PROS1 and FIXa has been shown to increase the rate of thrombus formation in mice (Plautz WE et al., 2018). PROS1 inhibits both free FIXa and FVIIIa-bound FIXa in the tenase complex, thereby directly suppressing FX activation (Chattopadhyay R et al. 2012). The FIXa heparin-binding exosite (HBE) is critical for PROS1 binding and inhibition of FIXa in physiological environments, including the activated platelet surface, in human plasma and in murine thrombosis models (Plautz WE et al. 2018).
Where:
  11xCbxE-PROS1: with L-gamma-carboxyglutamic acid at 77, L-gamma-carboxyglutamic acid at 73, L-gamma-carboxyglutamic acid at 70, L-gamma-carboxyglutamic acid at 67, L-gamma-carboxyglutamic acid at 66, L-gamma-carboxyglutamic acid at 61, L-gamma-carboxyglutamic acid at 60, L-gamma-carboxyglutamic acid at 57, L-gamma-carboxyglutamic acid at 55, L-gamma-carboxyglutamic acid at 48, L-gamma-carboxyglutamic acid at 47
  factor VIIIa:factor IXa = complex of F9a, factor VIIIa
  F9a = complex of HC-335-F9(227-461), 12xCbxE-3D-HC-C178-F9(47-191)
  HC-335-F9(227-461): with L-cystine (cross-link) at 335
  12xCbxE-3D-HC-C178-F9(47-191): with L-gamma-carboxyglutamic acid at 86, L-gamma-carboxyglutamic acid at 82, L-gamma-carboxyglutamic acid at 79, L-gamma-carboxyglutamic acid at 76, L-gamma-carboxyglutamic acid at 73, L-gamma-carboxyglutamic acid at 72, L-gamma-carboxyglutamic acid at 67, L-gamma-carboxyglutamic acid at 66, L-gamma-carboxyglutamic acid at 63, L-gamma-carboxyglutamic acid at 61, L-gamma-carboxyglutamic acid at 54, L-gamma-carboxyglutamic acid at 53, (2S,3R)-3-hydroxyaspartic acid at 110, L-cystine (cross-link) at 178
  FVIIIa:FIXa:PROS1 = complex of 11xCbxE-PROS1, factor VIIIa:factor IXa
Evidence (PubMed): 22904276, 29419409
Follows, from another pathway: Exocytosis of platelet alpha granule contents

32. Factor IIa inhibitors (compounds) binds IIa
Equation: FIIa + Factor IIa inhibitors (compounds) → Factor IIa inhibitors (compounds):IIa
Takes place in: extracellular region
In the blood coagulation process, prothrombin is proteolytically cleaved to form thrombin (factor IIa) which in turn, acts as a serine protease that converts soluble fibrinogen into insoluble strands of fibrin. Specifically, thrombin converts factor XI to XIa, factor VIII to VIIIa, factor V to Va, fibrinogen to fibrin, and factor XIII to XIIIa. The direct oral anticoagulant (DOAC) synthetic organic drugs dabigatran (brand name Pradaxa), argatroban (brand name Acova, Novastan; Exembol in the UK) and melagatran are potent, competitive direct thrombin inhibitors (DTIs). They reversibly and specifically bind both clot-bound and free thrombin (unlike warfarin or heparin), as well as inhibiting thrombin-induced platelet aggregation (Wienen et al. 2007, Stangier et al. 2007).
Commercially, dabigatran is formulated as a lipophilic prodrug, dabigatran etexilate, to promote gastrointestinal absorption before it is metabolised to the active drug. The kidneys excrete the majority (80%) of unchanged drug (Stangier et al. 2007). Argatroban is a synthetic inhibitor of thrombin derived from L-arginine, which has a relatively short period of binding only to thrombin’s active site (Hursting et al. 1997). It is given intravenously and is metabolised in the liver. Because of its hepatic metabolism, it may be used in patients with renal dysfunction. Melagatran is the active drug formed from the prodrug ximelagatran and is a competitive and rapid inhibitor of thrombin (Gustafsson et al. 1998). DuP 714 is a potent and specific thrombin inhibitor (Chiu et al. 1991).
A major downside of DOACs is that they don't have reversing antidotes if internal bleeding arises from their use. However, in the case of severe bleeding of patients on dabigatran, the antibody fragment idarucizumab reversed the anticoagulation effects of dabigatran within minutes (Pollack et al. 2015). This represents a novel anticoagulation reversing mechanism for a DOAC.
Where:
  Factor IIa inhibitors (compounds) = any of argatroban, dabigatran, melagatran, DUP-714
  argatroban = argatroban [Guide to Pharmacology:6385]
  dabigatran = dabigatran [Guide to Pharmacology:6380]
  melagatran = melagatran [Guide to Pharmacology:6382]
  DUP-714 = Dup-714 [Guide to Pharmacology:8760]
  Factor IIa inhibitors (compounds):IIa = complex of FIIa, Factor IIa inhibitors (compounds)
Evidence (PubMed): 1930190, 9469622, 17598008, 26095746, 17506785, 9459334

33. Factor Xa inhibitors binds Xa
Equation: Factor Xa inhibitors [extracellular region] + FXa [plasma membrane] → factor Xa:Factor Xa inhibitors [plasma membrane]
Factor Xa (aka Factor X heavy chain), a cleavage product of coagulation factor X (F10), is a vitamin K-dependent glycoprotein able to convert prothrombin to thrombin during the blood clotting process. Factor Xa is a target for direct oral anticoagulant (DOAC) drugs that are direct factor Xa inhibitors (the so-called 'xabans') which are used in the treatment and prevention of thromboembolic disorders (Galanis et al. 2014). Rivaroxaban (brand name Xarelto) was the first medically approved drug of this class (Abrams & Emerson 2009, Misselwitz et al. 2011). Rivaroxaban binds to and inhibits both free factor Xa and factor Xa bound in the prothrombinase complex (Roehrig et al. 2005). Other 'xabans' such as apixaban (Bhanwra & Ahluwalia 2014), edoxaban (Minor et al. 2015), eribaxaban (Bondarenko et al. 2013) and betrixaban (Zhang et al. 2009) share a similar mechanism of action to rivaroxaban (Nutescu et al. 2016).
Where:
  Factor Xa inhibitors = any of apixaban, betrixaban, edoxaban, Xarelto, eribaxaban
  apixaban = apixaban [Guide to Pharmacology:6390]
  betrixaban = betrixaban [Guide to Pharmacology:9602]
  edoxaban = edoxaban [Guide to Pharmacology:7575]
  Xarelto = rivaroxaban [Guide to Pharmacology:6388]
  eribaxaban = eribaxaban [Guide to Pharmacology:7408]
  FXa = complex of F10(235-488), 20 Ca2+, 11xCbxE-3D-F10(41-179)
  11xCbxE-3D-F10(41-179): with L-gamma-carboxyglutamic acid at 79, L-gamma-carboxyglutamic acid at 72, L-gamma-carboxyglutamic acid at 69, L-gamma-carboxyglutamic acid at 66, L-gamma-carboxyglutamic acid at 65, L-gamma-carboxyglutamic acid at 60, L-gamma-carboxyglutamic acid at 59, L-gamma-carboxyglutamic acid at 56, L-gamma-carboxyglutamic acid at 54, L-gamma-carboxyglutamic acid at 47, L-gamma-carboxyglutamic acid at 46, (2S,3R)-3-hydroxyaspartic acid at 103
  factor Xa:Factor Xa inhibitors = complex of factor Xa, Factor Xa inhibitors
  factor Xa = complex of 20 Ca2+, 11xCbxE-3D-F10(41-179), F10(235-488)
Evidence (PubMed): 25855704, 23683607, 19297154, 25352938, 21434944, 26780737, 19170587, 16161994, 24554904

34. Factor Xa inhibitors bind Va:Xa
Equation: Factor Xa inhibitors [extracellular region] + Va:Xa [plasma membrane] → Va:Xa:Factor Xa inhibitors [plasma membrane]
Factor Xa (aka Factor X heavy chain), a cleavage product of coagulation factor X (F10), is a vitamin K-dependent glycoprotein able to convert prothrombin to thrombin during the blood clotting process. Factor Xa is a target for direct oral anticoagulant (DOAC) drugs that are direct factor Xa inhibitors (the so-called 'xabans') which are used in the treatment and prevention of thromboembolic disorders (Galanis et al. 2014, Nutescu et al. 2016). Rivaroxaban (brand name Xarelto) binds to and inhibits both free factor Xa and factor Xa bound in the prothrombinase complex (Va:Xa) (Roehrig et al. 2005). Rivaroxaban was the first medically approved drug of this class (Abrams & Emerson 2009, Misselwitz et al. 2011). Other 'xabans' such as apixaban (Bhanwra & Ahluwalia 2014), edoxaban (Minor et al. 2015), eribaxaban (Bondarenko et al. 2013) and betrixaban (Zhang et al. 2009) share a similar mechanism of action to rivaroxaban (Nutescu et al. 2016).
Where:
  Va:Xa = complex of factor Va, FXa
  factor Va = complex of F5(1574-2224), F5(29-737), Ca2+
  Va:Xa:Factor Xa inhibitors = complex of Factor Xa inhibitors, Va:Xa
Evidence (PubMed): 25855704, 23683607, 19297154, 25352938, 26780737, 16161994, 24554904

35. factor XIa binds C1 Inh
Equation: factor XIa:GPIb:GPIX:GPV complex [plasma membrane] + SERPING1 [extracellular region] → C1-Inh:HS:FXIa:GPIb:GPIX:GPV [plasma membrane]
Activated by: Heparins [plasma membrane]
Upon activation, factor FXI is converted to factor XIa (FXIa) through a proteolytic cleavage at Arg387-Ile388 (Wu W et al., 2008; Emsley J et al., 2010; Mohammed BM et al., 2018). FXIa then activates factor IX to IXa, which subsequently activates factor X, promoting thrombin generation. Thrombin activates FXI creating a positive feedback loop that amplifies clot formation (Gailani D et al., 2014).
The protease activity of FXIa is regulated by plasma serpins, including C1-inhibitor (C1-INH) encoded by the SERPING1 gene (Meijers JC et al., 1988; Wuillemin WA et al., 1995, 1996a). SERPING1 binds to the light chain of FXIa, forming a non-reversible enzyme-inhibitor complex (Meijers JC et al., 1988). Heparin enhances serpin-mediated FXIa inhibition through interactions with heparin-binding sites on the apple 3 (A3) and catalytic domains of FXIa (Wuillemin WA et al., 1996b; Ho DH et al., 1998; Zhao M et al., 1998; Badellino KO & Walsh PN, 2001; Yang L et al., 2009).
Where:
  C1-Inh:HS:FXIa:GPIb:GPIX:GPV = complex of factor XIa:GPIb:GPIX:GPV complex, SERPING1
Evidence (PubMed): 9632702, 11412111, 8662679, 24759143, 8902995, 18441012, 29223926, 19178150, 20110423, 7534133, 9813019, 3259145
Follows, from another pathway: Exocytosis of platelet alpha granule contents; factor XI:platelet glycoprotein (GP) Ib:IX:V complex -> factor XIa:platelet glycoprotein (GP) Ib:IX:V complex (thrombin catalyst); factor XI:platelet glycoprotein (GP) Ib:IX:V complex -> factor XIa:platelet glycoprotein (GP) Ib:IX:V complex (XIIa catalyst)

36. ADAMTS13 cleaves VWF multimer bound to FVIII
Equation: factor VIII:von Willebrand factor multimer → FVIII:cleaved VWF multimer
Takes place in: extracellular region
Enzyme or catalyst: glc-fuc-ADAMTS13, metalloendopeptidase activity (EC 3.4.24.-)
In circulation, von Willebrand factor (VWF) multimers detect vessel injuries and mediate platelet adhesion to vascular injury sites (Reininger AJ, 2008; Mojzisch A & Brehm MA, 2021). VWF also serves as a carrier protein for factor VIII (FVIII), stabilizing FVIII, which otherwise exhibits a very short half-life in the bloodstream (Kaufman RJ et al., 1997). The activity of VWF depends on its multimerization state, with larger multimers displaying higher thrombogenic potential and enhanced platelet tethering capacity at vascular injury sites. Under normal physiological conditions, ultra-large VWF multimers are cleaved into smaller units by the shear-dependent enzyme ADAMTS13 (a disintegrin and metalloproteinase with thrombospondin type 1 repeats 13) (Shim K et al., 2008; Zhang X et al., 2009).
ADAMTS13 regulates VWF procoagulant activity by cleaving the peptide bond between Tyr1605 and Met1606 within the VWF A2 domain (Furlan M et al., 1996; Tsai HM, 1996; Crawley JTB et al., 2011). ADAMTS13 is primarily produced by hepatic stellate cells in the liver and secreted into circulation as an inactive (closed) enzyme (Zhou W et al., 2005). The closed conformation of ADAMTS13 is maintained through interactions between its C-terminal CUB1-2 domains and spacer domain (South K et al., 2014; Kim HJ et al., 2021; reviewed in Ercig B et al., 2021). Structural studies reveal that ADAMTS13 becomes proteolytically active upon binding to VWF (Crawley JTB et al., 2011; South K et al., 2014; Petri A et al., 2019; Geist N et al., 2022).
VWF cleavage by ADAMTS13 occurs on endothelial cell surfaces during VWF secretion or at sites of vascular damage, where VWF binds exposed collagen and forms VWF‑platelet strings (Dong JF et al., 2003; Shim K et al., 2008; Turner N et al., 2008). Additionally, VWF cleavage has been detected in circulating blood (Majerus EM et al., 2005). Factor VIII (FVIII) enhances VWF cleavage by ADAMTS13 in vitro under shear stress, likely by altering VWF conformation to make the cleavage site more accessible (Skipwith CG et al., 2010; Cao W et al., 2008, 2020). VWF variants with reduced FVIII-binding capacity, as observed in type 2N von Willebrand disease (VWD), exhibit impaired shear-dependent VWF proteolysis by ADAMTS13 in the presence of FVIII (Skipwith CG et al., 2013). In vivo studies further support the regulatory role of FVIII in VWF cleavage by ADAMTS13 (Kiouptsi K et al., 2017; Cao W et al., 2012, 2023).
This Reactome event shows ADAMTS13-catalyzed cleavage of FVIII-bound VWF at Tyr1605–Met1606.
ADAMTS13 binding to VWF is controlled by the conformational changes in the mechanosensitive VWF multimer, which undergoes shear stress-induced transition from a folded, inactive conformation to an unfolded, elongated VWF multimers. In the inactive state, VWF is stabilized by autoinhibitory interdomain interactions that mask binding sites for platelets and ADAMTS13 within the A1 and A2 domain of VWF, respectively (Aponte-Santamaría C et al., 2015; Arce NA et al., 2021; Bonazza K et al., 2022; Zhao YC et al., 2022). The A2 domain's stability is further supported by a Ca²⁺ ion-binding site and a vicinal disulfide bond (Cys1669–Cys1670) (Xu AJ & Springer TA, 2012; Lynch CJ et al., 2014). Shear-induced destabilization of the A2 domain of VWF results in exposing Tyr1605-Met1606 to ADAMTS13 (Zhang X et al., 2009; Baldauf C et al., 2009; Crawley JTB et al., 2011; Petri A et al., 2019). The ADAMTS13:VWF interaction involves multiple contact sites (Gao W et al., 2008; de Groot R et al., 2015; South K et al., 2017; Kretz CA et al., 2018; Petri A et al., 2019; Geist N et al., 2022; reviewed by Crawley JTB et al., 2011; DeYoung V et al., 2022). Surface plasmon resonance and equilibrium binding assays suggest that interactions between ADAMTS13's CUB1-2 domains and the VWF D4-CK domain release the spacer domain (South K et al., 2017). Kinetic analyses indicate that unfolded VWF A2 domains are recognized by exosites within ADAMTS13's cysteine-rich and spacer domains, facilitating proximity between VWF and ADAMTS13 (Petri A et al., 2019). This binding allosterically activates the metalloprotease domain of ADAMTS13, enabling VWF cleavage (Petri A et al., 2019; Geist N et al., 2022).
Where:
  factor VIII:von Willebrand factor multimer = complex of factor VIII, 50 VWF(764-2813)
  factor VIII = complex of F8(20-1332), F8(1668-2351)
  FVIII:cleaved VWF multimer = complex of factor VIII, cleaved VWF multimer
  cleaved VWF multimer = any of VWF multimer:VWF(764-1605), VWF multimer:VWF(1606-2813)
  VWF multimer:VWF(764-1605) = complex of VWF(764-1605), 24 VWF(764-2813)
  VWF multimer:VWF(1606-2813) = complex of VWF (1606-2813), 24 VWF(764-2813)
  glc-fuc-ADAMTS13: with O-fucosyl-L-serine
Evidence (PubMed): 28837614, 37726033, 31439947, 36271641, 33863735, 8639781, 15806136, 29434246, 21715306, 8639782, 18492952, 36074019, 9607108, 33540569, 19817991, 23636243, 25954888, 22357761, 35755187, 19498171, 18983500, 33883551, 18492805, 15824096, 17901248, 18786007, 34572000, 25512499, 28209710, 12775718, 24558203, 20605782, 32544272, 22854959, 35532124
Follows, from another pathway: VWF multimer binds to collagen type I

37. SMPD1 converts sphingomyelin to ceramide
Equation: TF:SPHM d18:1 [plasma membrane] + H2O [cytosol] → ChoP [plasma membrane] + Ceramide [plasma membrane] + F3 [plasma membrane]
Enzyme or catalyst: SMPD1(47-629) [plasma membrane], sphingomyelin phosphodiesterase activity (EC 3.1.4.12)
Sphingomyelin (SPHM), a phospholipid located in the outer leaflet of the plasma membrane, encrypts tissue factor (TF) procoagulant activity on the surface of TF-bearing resting cells (Wang J et al., 2017; 2019; 2023). The enzymatic activity of sphingomyelin phosphodiesterase (SMPD1, also known as acid sphingomyelinase (ASM)), hydrolyzes SPHM, thereby removing its inhibitory effect on TF (Wang J et al., 2017, 2023; reviewed by Ansari et al., 2019). Experimental evidence has shown that treatment with SMPD1 (ASM) inhibitors reduces lipopolysaccharide (LPS)-induced TF procoagulant activity and thrombin generation in wild-type (C57BL/6J) mice (Wang J et al., 2019).
This Reactome event shows SMPD1(ASM)-mediated hydrolysis of SPHM within the TF:SPHM complex forming two products, ceramide and phosphocholine, and releasing "decrypted" TF.
Where:
  TF:SPHM d18:1 = complex of F3, SPHM d18:1
  SPHM d18:1 = sphingomyelin d18:1
  ChoP = choline phosphate(1-)
  Ceramide = N-acylsphingosine
Evidence (PubMed): 36412194, 30861549, 31262782, 28758160

38. Protease nexin-1 (SERPINE2) is a specific and extremely efficient inhibitor of thrombin
Equation: SERPINE2:GAG + activated thrombin (factor IIa) → SERPINE2:GAG:activated thrombin (factor IIa)
Takes place in: plasma membrane
SERPINE2 (Protease nexin-1, PN1) is a specific and extremely efficient inhibitor of thrombin. Unlike other thrombin inhibitors belonging to the serpin family, SERPINE2 does not circulate in the blood (Bouton et al. 2012). Rather, it is bound to glycosaminoglycans on the surface of cell types including macrophages, smooth muscle cells and platelets, where it inhibits the signaling functions of thrombin. SERPINE2 sets the threshold for thrombin-induced platelet activation (Gronke et al. 1987, Boulaftali et al. 2010) and has been implicated in atherosclerosis (Bouton et al. 2012). Recent studies have demonstrated an important antithrombotic effect of platelet SERPINE2 in vitro and in vivo (Boulaftali et al. 2010).
Where:
  SERPINE2:GAG = complex of 2 SERPINE2, GAG
  GAG = glycosaminoglycan
  activated thrombin (factor IIa) = complex of 6 Ca2+, F2(364-622), F2(315-363)
  SERPINE2:GAG:activated thrombin (factor IIa) = complex of activated thrombin (factor IIa), SERPINE2:GAG
Evidence (PubMed): 3102483, 19855083, 22234688, 22618708

39. FXa inhibitors bind FXa mimetic
Equation: Factor Xa inhibitors + andexanet alfa (7576) → andexanet alfa:factor Xa inhibitors
Takes place in: extracellular region
This Reactome event shows binding of andexanet alfa to direct FXa inhibitors particularly apixaban, rivaroxaban, edoxaban, betrixaban and eribaxaban.
Andexanet alfa (PRT4445, known by the brand name Andexxa®) is a recombinant modified human factor Xa (FXa) protein which was designed to mimic the activity of FXa (Lu G et al. 2013). Andexanet alfa competitively binds to FXa inhibitors preventing their interaction with native Xa (reviewed by Kaatz S et al. 2017). Compared to native FXa, the recombinant FXa variant (andexanet alfa) lacks: (a) the activation peptide of native FX, which was replaced with the hexapeptide RKRRKR linker enabling expression of the mature FXa, (b) a fragment of 34 residues in the membrane-binding GLA domain containing the 11 GLA residues and (c) the catalytic activity due to serine-to-alanine S419A substitution in the active site of FXa (Lu G et al. 2013). The modifications (b) and (c) result in a catalytically inactive FXa variant, which is unable to convert prothrombin to thrombin. The absence of the GLA domain prevents andexanet alfa from competing with native FXa for binding the plasma membrane and assembling a membrane-bound prothrombinase complex (Lu G et al. 2013; reviewed by Kaatz S et al. 2017). Clotting and chromogenic FXa activity assays showed that andexanet alfa is capable of reversing the anticoagulant effects of FXa inhibitors, including direct inhibitors known as 'xabans' such as rivaroxaban and apixaban, as well as indirect inhibitors like enoxaparin (Lu G et al. 2013, 2020; Siegal D et al. 2017; Kalathottukaren MT et al. 2018; Mehrotra S et al. 2022; reviewed by Abuan I et al. 2019; Carpenter E et al. 2019). In FXa enzyme activity assay, andexanet alfa binds to betrixaban, rivaroxaban and apixaban with nanomolar affinities which are comparable to those of native FXa (Lu G et al. 2013). Isothermal titration calorimetry (ITC) data support these findings by showing that andexanet alfa binds with high affinity both rivaroxaban and edoxaban with Kd values in the nanomolar range (Kalathottukaren MT et al. 2018). Andexanet alfa is believed to bind and block FXa inhibitors without exhibiting any anticoagulant activity.
Where:
  andexanet alfa:factor Xa inhibitors = complex of Factor Xa inhibitors, andexanet alfa (7576)
Evidence (PubMed): 34860981, 32092140, 23455714, 29296829, 31807265, 28979172, 30135185, 36476125

40. TFPIβ binds TF:FVIIa:FXa
Equation: GalNAc-S202, T203-TFPIβ + TF:FVIIa:FXa → TFPIβ:FXa:TF:FVIIa
Takes place in: plasma membrane
Tissue factor pathway inhibitor beta (TFPIβ), an alternatively spliced form of TFPI, is expressed on the surface of endothelial cells (Girard TJ et al., 2012). TFPIβ comprises an N-terminal acidic region, two Kunitz-type protease inhibitory domains (K1 and K2), and a basic C-terminus. A glycosylphosphatidylinositol (GPI) anchor at the C-terminus attaches TFPIβ to the outer leaflet of the cell membrane (Zhang J et al., 2003; Piro O & Broze GJ Jr., 2005). During the initiation phase of coagulation, TFPIβ limits the activity of factor VIIa (FVIIa) and factor Xa (FXa) within the heterotetrameric TFPIβ:FXa:TF:FVIIa complex at the endothelial surface (reviewed by Broze GJ, Jr & Girard TJ 2012; Maroney SA et al., 2013; Wood JP et al., 2014; Mast AE & Ruf W 2022; Ahnström J et al., 2024). In this complex, the K2 domain of TFPIβ initially binds and inhibits FXa through the formation of an encounter complex, which is subsequently stabilized via structural isomerization. Next, the K1 domain of TFPIβ binds to FVIIa inhibiting activity of the TF:FVIIa complex. Inhibition of TF:FVIIa requires the prior formation of the TFPI:FXa complex (Baugh RJ et al., 1998; Peraramelli S et al., 2013, 2014; reviewed by Broze GJ, Jr & Girard TJ 2012; Ahnström J et al., 2024).
Anti-TFPI drugs, concizumab and marstacimab, target the K2 domain of TFPI, preventing its interaction with FXa, thereby restoring thrombin generation (Hilden I et al., 2012; reviewed by Petersen LC 2012).
Where:
  TF:FVIIa:FXa = complex of FXa, TF:F7a
  TF:F7a = complex of PalmC, 2HC-F3, factor VIIa
  PalmC, 2HC-F3: with S-palmitoyl-L-cysteine at 277, L-cystine (cross-link) at 218
  factor VIIa = complex of 10xCbxE-F7, Ca2+, F7(213-466)
  10xCbxE-F7: with L-gamma-carboxyglutamic acid at 95, L-gamma-carboxyglutamic acid at 89, L-gamma-carboxyglutamic acid at 86, L-gamma-carboxyglutamic acid at 85, L-gamma-carboxyglutamic acid at 80, L-gamma-carboxyglutamic acid at 79, L-gamma-carboxyglutamic acid at 76, L-gamma-carboxyglutamic acid at 74, L-gamma-carboxyglutamic acid at 67, L-gamma-carboxyglutamic acid at 66
  TFPIβ:FXa:TF:FVIIa = complex of GalNAc-S202, T203-TFPIβ, FXa, TF:F7a
Evidence (PubMed): 9468488, 2271516, 16246254, 25163770, 35279938, 23839295, 22405586, 23347185, 12835228, 22563084, 22201743, 22144186, 24620349, 39259668
Follows, from another pathway: FVII is activated within TF:FVII:FXa; TF:FVIIa converts FX to FXa

41. factor XIa binds PN2
Equation: APP(18-770) [extracellular region] + factor XIa:GPIb:GPIX:GPV complex [plasma membrane] → factor XIa:APP (18-770) [extracellular region]
Activated by: Heparins [plasma membrane]
This Reactome event shows interaction between the activated factor XI (FXIa) and amyloid‑β precursor protein (AβPP, APP (18‑770), also known as protease nexin 2 (PN2)).
Following platelet activation by physiological stimulators, APP (18‑770) is secreted from α‑granules into plasma (Oltersdorf T et al., 1989; Van Nostrand WE et al., 1990a, b; Smith RP & Broze GJ Jr, 1992). APP (18‑770) (PN2) is a Kunitz‑type protease inhibitor (KPI) that acts as a slow, tight-binding inhibitor of activated FXIa, with a Ki of 290‑450 pM (Van Nostrand WE et al., 1990; Scandura JM et al., 1997).
The inhibition of FXIa by APP (18‑770) requires specific interactions between the catalytic domain of FXIa and the KPI domain of PN2 (APP (18‑770)) (Badellino KO & Walsh PN, 2000). The isolated KPI domain of PN2 and the catalytic domain of FXIa have been co‑crystallized, with their structure solved to a resolution of 2.6 Å (Navaneetham D et al., 2005). Structural and mutational analyses revealed several critical residues, including the P1 site residue within the KPI domain of PN2, which directly interacts with the catalytic domain of FXIa by forming a salt bridge within the S1 specificity pocket (Navaneetham D et al., 2005, 2010).
Mechanistic studies suggest that inhibition proceeds via a slow equilibration process between the free enzyme and the inhibitor, rather than through a loosely associated complex (Navaneetham D et al., 2010). Zn2+ enhances PN2-mediated inhibition of FXIa, whereas high molecular weight kininogen (HMWK) dose-dependently protects FXIa from inhibition by PN2, with an EC50 value of 61 nM (Van Nostrand WE, 1995; Scandura JM et al., 1997). Heparin also enhances FXIa inhibition by PN2, though this enhancement is partially abrogated by HK (Zhang Y et al., 1997).
Furthermore, administration of the KPI domain of PN2 prolonged clotting time and inhibited FXIa activity in both human and murine plasma (Wu W et al., 2012; Xu F et al., 2017). In mice, intravenous administration of the KPI domain of PN2 significantly reduced thrombus formation in a murine model of FeCl3‑induced carotid injury, further supporting the antithrombotic function of PN2 (APP(18‑770)) (Wu W et al., 2012; Navaneetham D et al., 2013).
Where:
  factor XIa:APP (18-770) = complex of APP(18-770), factor XIa:GPIb:GPIX:GPV complex
Evidence (PubMed): 22674803, 1421395, 2506449, 10769134, 23172304, 20647553, 2110384, 2112543, 9003194, 7778065, 9334179, 16085935, 28499154
Follows, from another pathway: Exocytosis of platelet alpha granule contents; factor XI:platelet glycoprotein (GP) Ib:IX:V complex -> factor XIa:platelet glycoprotein (GP) Ib:IX:V complex (thrombin catalyst); factor XI:platelet glycoprotein (GP) Ib:IX:V complex -> factor XIa:platelet glycoprotein (GP) Ib:IX:V complex (XIIa catalyst)

42. SERPIND1 binds activated thrombin (factor IIa)
Equation: FIIa + SERPIND1 → activated thrombin (factor IIa):SERPIND1
Takes place in: extracellular region
Activated by: GAG [plasma membrane]
SERPIND1 (Heparin cofactor 2) is a serine endopeptidase inhibitor (SERPIN) that acts as a pseudosubstrate for activated thrombin, forming a stable complex which has the effect of inactivating thrombin protease activity (Church et al. 1985), although with slower kinetics than SERPINC1 (antithrombin-III). The presence of the glycosaminoglycans heparin or dermatan sulphate increases thrombin inactivation 1000-fold (Van Deerlin & Tollefsen 199) by facilitating the interaction between the active site of thrombin and the reactive site of SERPIND1. Thrombin specificity is conferred by a 90-residue N-terminal extension that contains two acidic motifs containing sulphated Tyr residues, resembling the C-terminus of hirudin (Tollefsen et al. 1997). SERPIND1 also inhibits chymotrypsin and neutrophil cathepsin G, but in a glycosaminoglycan independent manner (Church et al. 1985). In contrast to SERPINC1 deficiency, SERPIND1 deficiency is not associated with venous thrombosis (Corral et al. 2004).
Where:
  activated thrombin (factor IIa):SERPIND1 = complex of FIIa, SERPIND1
Evidence (PubMed): 3863104, 6577437, 15337701, 9433487, 1939083

43. Soluble PROCR binds PRTN3:CD177
Equation: PROCR(18-?) [extracellular region] + PRTN3:CD177 [plasma membrane] → PROCR(18-?):PRTN3:CD177 [plasma membrane]
Soluble PROCR binds to activated neutrophils via PRTN3, also known as myeloblastin and (Leukocyte) proteinase-3 (Kurosawa et al. 2000). PRTN3 is the most abundant serine protease in neutrophils (Campbell et al. 2000). After neutrophil activation, PRTN3 is secreted from azurophil granules, rebinding to the neutrophil surface through an association with CD177 (NB1) a 60-kDa glycosyl-phosphatidylinositol (GPI)-linked cell surface glycoprotein, which is expressed on a subpopulation of neutrophils in 97% of healthy individuals (Knuckleburg et al. 2012). PRTN3 is partially protected from inactivation when associated with CD177 (Campbell et al. 2000) which may increase its efficacy. CD177 is a heterophilic binding partner for endothelial cell platelet-endothelial cell adhesion molecule (PECAM)-1, which is expressed at endothelial cell junctions where transmigration occurs (Sun et al. 2000) suggesting that CD177 directs at least a subpopulation of PRTN3 molecules to these areas to aid neutrophil diapedesis, perhaps through PRTN3 degradation of cell junction proteins or the extracellular matrix.
Where:
  PRTN3:CD177 = complex of PRTN3, CD177
  PROCR(18-?):PRTN3:CD177 = complex of PROCR(18-?), PRTN3:CD177
Evidence (PubMed): 10975855, 22266279, 11035113, 23202369, 10725228

Participating genes (sub-pathways included) (58): 11182, 13403, 6458, 6469, 6470, 7576, 9744, ADAMTS13, AGRN, ANO5, ANO6, APP, CD177, F10, F11, F12, F2, F2R, F3, F5, F7, F8, F9, GP1BA, GP1BB, GP5, GP9, GPC1, GPC2, GPC3, GPC4, GPC5, GPC6, HSPG2, KLKB1, KNG1, PF4, PF4V1, PROC, PROCR, PROS1, PROZ, PRTN3, SDC1, SDC2, SDC3, SDC4, SERPINA10, SERPINA5, SERPINC1, SERPIND1, SERPINE1, SERPINE2, SERPING1, SMPD1, TFPI, THBD, VWF

Name of the pathway: Regulation of clotting cascade
Reactome R-HSA-9769739

Part of: Coagulation pathway
Contains the pathways:
- FXIIa, PKa activate coagulation factors

The coagulation pathway is tightly regulated by numerous mechanisms to maintain hemostatic balance and ensure effective clot formation. Dysregulation of any component can lead to bleeding or thrombotic disorders. This Reactome module describes key endogenous regulators of the clotting pathway, including:
Tissue factor pathway inhibitor (TFPI): Forms a quaternary complex with FXa, FVIIa and TF, effectively inactivating FXa and FVIIa to restrict coagulation during the initiation phase (Broze GJ et al., 1990; Maroney SA et al., 2013).
Protein C: Activated by the thrombin–thrombomodulin complex on intact endothelial cells. Together with its cofactor, protein S, it inhibits FVa and FVIIIa activities, contributing to anticoagulation (Stavenuiter F et al., 2013).
Serine endopeptidase inhibitors, including SERPINC1 (antithrombin III), SERPINA5, SERPINA10 and SERPIND1: Inactivate serine proteases such as thrombin and FXa by irreversibly binding to their serine activation sites (Mushunje A et al., 2003; Boulaftali Y et al., 2010; Huang X et al., 2010).
A disintegrin and metalloproteinase with thrombospondin motifs 13 (ADAMTS13): A metalloprotease, that regulates thrombus formation by cleaving VWF multimers on the platelet surface or in the circulation in the presence of factor VIII (Cao W et al., 2008; DeYoung V et al., 2022;
This Reactome module also highlights selected drugs that target clotting factors or their regulators to promote effective clot formation (Petersen LC 2012; Nutescu EA et al., 2016).
Evidence (PubMed): 36074019, 19855083, 18492805, 24741378, 2271516, 26780737, 12907439, 20427285, 23839295, 22405586